Organism: Homo sapiens

Regulation collected from pathway and interaction resources:
1. APOA1 (Apolipoprotein A-I) activates [this gene product] [SIGNOR, Wang; PMID 20642861]
2. CSNK2A1 (Casein kinase II subunit alpha) acts on [this gene product] [PhosphoSite, iPTMnet; PMID 15882073]
3. LIPC (Hepatic triacylglycerol lipase) activates [this gene product] [AlzPathway, Wang; PMID 9869645]
4. LPL (Lipoprotein lipase) activates [this gene product] [AlzPathway, Wang; PMID 9869645]
5. SORT1 (Sortilin) activates [this gene product] [SIGNOR; PMID 23283348]
6. SRSF11 (Serine/arginine-rich splicing factor 11) activates [this gene product] [SIGNOR; PMID 31269452]
7. ZIC1 (Zinc finger protein ZIC 1) acts on [this gene product] [SPIKE; PMID 11038359]
8. ZIC2 (Zinc finger protein ZIC 2) acts on [this gene product] [SPIKE; PMID 11038359]
9. Signalling regulators without a cited paper, each activates [this gene product]: APOA5, LDLRAP1 [Wang]
10. NR1H3 (Oxysterols receptor LXR-alpha) induces transcription of [this gene product] [ARACNe-GTEx, ExTRI, GEREDB, TFactS, DoRothEA confidence A; PMID 11149950, 12454263, 15292368, 15949682, 16461908, 19218241, 19229075, 19258656, 19342446, 20419060]
11. SP1 (Transcription factor Sp1) induces transcription of [this gene product] [ExTRI, GEREDB, TFactS, TRRD, TRRUST, DoRothEA confidence A; PMID 11229886, 15670754, 18467438, 2188976]
12. NR2C2 (Nuclear receptor subfamily 2 group C member 2) induces transcription of [this gene product] [ExTRI, GEREDB, NTNU.Curated; PMID 12954636, 15670754, 19800043]
13. PPARG (Peroxisome proliferator-activated receptor gamma) induces transcription of [this gene product] [ARACNe-GTEx, ExTRI, GEREDB, GOA, NTNU.Curated, RegNetwork, TRED, DoRothEA confidence D; PMID 15339912, 18382765, 20419060]
14. ATF4 (Cyclic AMP-dependent transcription factor ATF-4) induces transcription of [this gene product] [ExTRI, TRRUST, DoRothEA confidence D; PMID 22028770]
15. FOXM1 (Forkhead box protein M1) induces transcription of [this gene product] [ExTRI, NTNU.Curated, TRRUST, DoRothEA confidence D; PMID 11229886]
16. PPARD (Peroxisome proliferator-activated receptor delta) represses transcription of [this gene product] [ExTRI, NTNU.Curated; PMID 11557774]
17. ZIC1 (Zinc finger protein ZIC 1) induces transcription of [this gene product] [DoRothEA-A, ExTRI, HOCOMOCO, NTNU.Curated, PAZAR, TFe, DoRothEA confidence A; PMID 11038359]
18. ZIC2 (Zinc finger protein ZIC 2) induces transcription of [this gene product] [ExTRI, NTNU.Curated, TFe, DoRothEA confidence A; PMID 11038359]
19. Transcription factors without a cited paper, each regulates transcription of [this gene product]: STAT1 [PAZAR, RegNetwork, TRED, DoRothEA confidence A]
20. hsa-miR-1908-5p targets the mRNA of [this gene product] [miRTarBase; PMID 23142051]
21. hsa-miR-199a* targets the mRNA of [this gene product] [miRTarBase; PMID 23142051]
22. hsa-miR-199a-5p targets the mRNA of [this gene product] [miRTarBase; PMID 23142051]
23. Small molecules without a cited paper, each acts on [this gene product]: 444795, 5865 [CancerDrugsDB]
24. Phosphorylation at Ser314 by CSNK2A1 [PhosphoSite]
25. Binding partners, no direction known: A2M [HINT, HPRD, Lit-BM-17; PMID 9831625, 21163940]; [this gene product] [BioGRID, HINT, HPRD, IntAct; PMID 38690851, 15182176, 32015549, 32081433, 7566652, 9147408, 8245722]; CNTF [HINT, HPRD; PMID 9236223]; HP [IntAct, Lit-BM-17, SPIKE; PMID 19758344]; PRNP [HPRD, SPIKE; PMID 15146195, 16713569]; PRNP [HPRD, SPIKE; PMID 15146195, 16713569]; SNCA [HINT, IntAct; PMID 26921451, 28887769, 31270237]

Intercellular roles and location: cell surface ligand, ecm, extracellular, intracellular, ligand, secreted

Target: APOE
Identifier: P02649
Protein name: Apolipoprotein E